# Delmadinone
KEGG drug group DG02935

[Class]
* Antineoplastic
* DG01591  Androgen receptor antagonist

[Members]
* D07783  Delmadinone (INN)
* D03675  Delmadinone acetate (USAN)
